Reaction: H(+) + O2 + NADPH + 4-hydroxy-3-(all-trans-heptaprenyl)benzoate = NADP(+) + 3,4-dihydroxy-5-(all-trans-heptaprenyl)benzoate + H2O
Mass and charge balanced.
Compounds:
- H(+) (MNXM1; mnx:PROTON), H, charge 1, SMILES [H+]
- O2 (MNXM735438; chebi:15379), O2, charge 0, SMILES O=O
- NADPH (MNXM738702; chebi:57783), C21H26N7O17P3, charge -4, SMILES NC(=O)C1=CN([C@@H]2O[C@H](COP(=O)([O-])OP(=O)([O-])OC[C@H]3O[C@@H](N4C=NC5=C4N=CN=C5N)[C@H](OP(=O)([O-])[O-])[C@@H]3O)[C@@H](O)[C@H]2O)C=CC1
- 4-hydroxy-3-(all-trans-heptaprenyl)benzoate (MNXM8112; chebi:84496), C42H61O3, charge -1, SMILES CC(C)=CCC/C(C)=C/CC/C(C)=C/CC/C(C)=C/CC/C(C)=C/CC/C(C)=C/CC/C(C)=C/CC1=CC(C(=O)[O-])=CC=C1O
- NADP(+) (MNXM5; chebi:58349), C21H25N7O17P3, charge -3, SMILES NC(=O)C1=CC=C[N+]([C@@H]2O[C@H](COP(=O)([O-])OP(=O)([O-])OC[C@H]3O[C@@H](N4C=NC5=C4N=CN=C5N)[C@H](OP(=O)([O-])[O-])[C@@H]3O)[C@@H](O)[C@H]2O)=C1
- 3,4-dihydroxy-5-(all-trans-heptaprenyl)benzoate (MNXM9952; chebi:84450), C42H61O4, charge -1, SMILES CC(C)=CCC/C(C)=C/CC/C(C)=C/CC/C(C)=C/CC/C(C)=C/CC/C(C)=C/CC/C(C)=C/CC1=CC(C(=O)[O-])=CC(O)=C1O
- H2O (WATER; mnx:WATER), H2O, charge 0, SMILES [H]O[H]

The same reaction in each source database:
- MetaCyc: 4-hydroxy-3-heptaprenylbenzoate + dioxygen + NADPH + H+ => 3,4-dihydroxy-5-all-trans-heptaprenylbenzoate + H2O + NADP+
- ModelSEED: NADPH + O2 + H+ + 3-heptaprenyl-4-hydroxybenzoate = H2O + NADP + 3,4-dihydroxy-5-all-trans-heptaprenylbenzoate

Names: RXN-9286.c
EC numbers: 1.14.13.-; 1.14.13.M81
Source identifiers: MetaCyc RXN-9286, ModelSEED rxn25482
MetaNetX MNXR122747
